MNXR134949: 14-methyl-hexa-decanoyl-ACP:[acyl-carrier-protein] transferase

Reaction: fa12coa (MNXM5742) + ACP (MNXM740696) = CoA (MNXM727276) + 14-methyl-hexa-decanoyl-ACP (MNXM8022)
Not balanced or not checked.
Compounds:
- fa12coa (MNXM5742; seedM:cpd11434)
- ACP (MNXM740696; seedM:cpd11493)
- CoA (MNXM727276; chebi:57287), C21H32N7O16P3S, charge -4, SMILES CC(C)(COP(=O)([O-])OP(=O)([O-])OC[C@H]1O[C@@H](N2C=NC3=C2N=CN=C3N)[C@H](O)[C@@H]1OP(=O)([O-])[O-])[C@@H](O)C(=O)NCCC(=O)NCCS
- 14-methyl-hexa-decanoyl-ACP (MNXM8022; seedM:cpd11519)
EC numbers: 2.3.1.0

The same reaction in each source database:
- ModelSEED rxn05452 (14-methyl-hexa-decanoyl-ACP:[acyl-carrier-protein] transferase): CoA + 2 H+ + 14-methyl-hexa-decanoyl-ACP = fa12coa + ACP
